# ADPβS
Type: synthetic organic

Targets:
- P2Y11 receptor [P2RY11] (agonist, full agonist, family selective; pEC50 3.8-4.5; human; PMID 10578132)
- P2Y12 receptor [P2RY12] (agonist, full agonist, family selective; pIC50 8.6; human; PMID 11502873)
- P2Y13 receptor [P2RY13] (agonist, full agonist, family selective; pIC50 5.7; human; PMID 12815166)
- P2Y1 receptor [P2RY1] (agonist, non-selective; pEC50 7.3; human; PMID 11502873)